One subsystem of Corynebacterium tuberculostearicum strain DSM 44922 (BioModels MODEL2407310001), a genome-scale metabolic model of Corynebacterium tuberculostearicum: 5 reactions and 6 genes.
The model assigns no subsystems; reactions are grouped by the KEGG pathway of their KEGG reaction, so a group may be only a fragment of its pathway.

reaction | equation | compartment | EC | gene rule | PMID
Myo-inositol 1-phosphatase | H2O + 1D-myo-Inositol 1-phosphate => Myo-Inositol + Phosphate | cytosol | 3.1.3.25 | WP_179386215.1 or ppgK or WP_179386689.1 or WP_179387545.1 | -
Myo-Inositol:oxygen oxidoreductase | Myo-Inositol + O2 <=> D-Glucuronate + H2O + H+ | cytosol | 1.13.99.1 | - | -
1D-myo-inositol-3-phosphate lyase (isomerizing) | D-Glucose 6-phosphate <=> 1D-myo-Inositol 3-phosphate | cytosol | 5.5.1.4 | WP_005326986.1 | -
1D-myo-Inositol 3-phosphate phosphohydrolase | H2O + 1D-myo-Inositol 3-phosphate => Myo-Inositol + Phosphate | cytosol | 3.1.3.25 | WP_179386215.1 or ppgK or WP_179386689.1 | -
Triose-phosphate isomerase | Dihydroxyacetone phosphate <=> Glyceraldehyde 3-phosphate | cytosol | 5.3.1.1 | WP_005328415.1 | -

Genes: WP_179386215.1, ppgK, WP_179386689.1, WP_179387545.1, WP_005326986.1, WP_005328415.1

Subsystem: Inositol phosphate metabolism